Reaction: H2O + Leukotriene A4 <-> Leukotriene B4 (SABIO-RK)

Homo sapiens: leukotriene-A4 hydrolase (EC 3.3.2.6), LTA4H (P09960). Source: Leukotriene A4 hydrolase/aminopeptidase. Glutamate 271 is a catalytic residue with specific roles in two distinct enzyme mechanisms (PMID 11675384).
  Leukotriene A4 + H2O => Leukotriene B4; cofactor Zn2+; recombinant; 22 °C; concentration(Leukotriene A4) 2.5e-06 to 0.000125 M, Km(Leukotriene A4) 1.7e-05 ± 1.1e-05 M, kcat 0.34 ± 0.13 s^-1
Homo sapiens: leukotriene-A4 hydrolase (EC 3.3.2.6), LTA4H (P09960). Source: Leukotriene A4 hydrolase: selective abrogation of leukotriene B4 formation by mutation of aspartic acid 375 (PMID 11917124).
  H2O + Leukotriene A4 => Leukotriene B4; rate law Michaelis-Menten; recombinant; pH 8, 4 °C; kcat 0.21 to 0.47 s^-1, Km(Leukotriene A4) 6e-06 to 2.8e-05 M, concentration(unknown compound) 0.01 to 0.2 mg/ml, concentration(Leukotriene A4) 2.5e-06 to 0.000125 M
Homo sapiens: leukotriene-A4 hydrolase (EC 3.3.2.6), LTA4H (P09960). Source: Leukotriene A4 hydrolase in the human lung. Inactivation of the enzyme with leukotriene A4 isomers (PMID 3038871).
  H2O + Leukotriene A4 => Leukotriene B4; tissue lung; pH 7.8, 37 °C; concentration(unknown compound) 0.0088 mg/ml, concentration(Leukotriene A4) 0 to 7e-05 M, Km(Leukotriene A4) 1.35e-05 ± 5e-07 M, Vmax 4.167e-05 ± 8.333e-06 mol s^-1 g^-1
  Leukotriene A4 + H2O => Leukotriene B4; tissue lung; inhibited by N-Ethylmaleimide
  Leukotriene A4 + H2O => Leukotriene B4; tissue lung; inhibited by p-Chloromercuribenzoate
  H2O + Leukotriene A4 => Leukotriene B4; tissue lung; inhibited by Hg2+
Homo sapiens: leukotriene-A4 hydrolase (EC 3.3.2.6), LTA4H (P09960). Source: Leukotriene A4 hydrolase in human leukocytes. Purification and properties (PMID 6490615).
  Leukotriene A4 + H2O => Leukotriene B4; tissue leukocyte; rate law Michaelis-Menten; pH 8, 2 °C; concentration(unknown compound) 0.031 mg/ml, concentration(Leukotriene A4) 0 to 0.0003 M, Vmax 1.833e-05 mol s^-1 g^-1, Km(Leukotriene A4) 2.2e-05 M
  H2O + Leukotriene A4 => Leukotriene B4; tissue leukocyte; rate law Michaelis-Menten; pH 8, 37 °C; kcat 2.083 s^-1, concentration(unknown compound) 0.031 mg/ml, concentration(Leukotriene A4) 0 to 0.0003 M, Km(Leukotriene A4) 2.3e-05 M, Vmax 2.833e-05 mol s^-1 g^-1
Mus musculus: leukotriene-A4 hydrolase (EC 3.3.2.6), Lta4h (P24527). Source: Mutation of tyrosine 383 in leukotriene A4 hydrolase allows conversion of leukotriene A4 into 5S,6S-dihydroxy-7,9-trans-11,14-cis-eicosatetraenoic acid. Implications for the epoxide hydrolase mechanism (PMID 9287304).
  H2O + Leukotriene A4 => Leukotriene B4; recombinant; pH 8, 22 °C; concentration(Leukotriene A4) 5e-06 to 0.0001 M, Vmax 1.717e-05 mol s^-1 g^-1, concentration(unknown compound) 0.025 mg/ml, kcat 1.18 s^-1, kcat/Km(Leukotriene A4) 2.36e+05 M^-1 s^-1, Km(Leukotriene A4) 5e-06 M
  H2O + Leukotriene A4 => Leukotriene B4; concentration(Enzyme) 0.1 mg/ml, Vmax 1.082e-05 mol s^-1 g^-1, kcat/Km(Leukotriene A4) 1.2e+04 M^-1 s^-1, kcat 0.75 s^-1, concentration(Leukotriene A4) 5e-06 to 0.0001 M, Km(Leukotriene A4) 6.1e-05 M
  H2O + Leukotriene A4 => Leukotriene B4; inhibited by Bestatin; IC50(Bestatin) 1.9e-06 M, Ki(Bestatin) 1.6e-05 M, concentration(Enzyme) 0.1 mg/ml, concentration(Leukotriene A4) 1.5e-05 to 9e-05 M